YocG regulon
Bacillus subtilis 168, DBTBS 4.1

cold-shock two-component signal transduction system; sensor kinase: DesK, sensor regulator: DesR, deoxyribonucleoside regulator; represses the expression of the downstream operon dra-nupC-pdp; 30% identical to the sorC repressor from K. pneumoniae

Factor type: two-component response regulator (HK:DesK(YocF), RR:DesR(YocG))
Positions: relative to the transcription start

Repressed targets (1):
- des: SigA promoter, site TCATATAGGAGGCATGA at -61:-45, Aguilar PS, et al. (2001): GS FT
